Organism: Escherichia coli str. K-12 substr. MG1655
Source: Abasy Atlas
Method: natural decomposition of the regulatory network into locally independent modules

Genes:
- caiA: crotonobetainyl-CoA reductase
- caiB: CaiB monomer
- caiC: carnitine-CoA ligase
- caiD: crotonobetainyl-CoA hydratase
- caiE: predicted acyl transferase
- caiF: CaiF
- caiT
- fixA: predicted elecron transfer flavoprotein subunit, ETFP adenine nucleotide-binding domain
- fixB: predicted electron transfer flavoprotein, NAD/FAD-binding domain and ETFP adenine nucleotide-binding domain-like
- fixC: flavoprotein (electron transport), possibly involved in anaerobic carnitine metabolism
- fixX: putative ferredoxin possibly involved in anaerobic carnitine metabolism

Regulatory module: Module M21: carnitine metabolic process
Enriched processes: carnitine metabolic process (GO:0009437, q = 6.6e-17); carnitine catabolic process (GO:0042413, q = 4.3e-04); oxidation-reduction process (GO:0055114, q = 3.9e-03)
